MNXR183026: reaction in the MetaNetX namespace

Reaction: CMP + GD1a = CMP-N-acetyl-beta-neuraminate + GM1b
Not balanced or not checked.
Compounds:
- CMP (MNXM1103302; chebi:60377), C9H12N3O8P, charge -2, SMILES NC1=NC(=O)N([C@@H]2O[C@H](COP(=O)([O-])[O-])[C@@H](O)[C@H]2O)C=C1
- GD1a (MNXM1105969; seedM:cpd02999), C67H111N4O39*, charge -2, SMILES [*]C(=O)N[C@@H](CO[C@@H]1O[C@H](CO)[C@@H](O[C@@H]2O[C@H](CO)[C@H](O[C@@H]3O[C@H](CO)[C@H](O)[C@H](O[C@@H]4O[C@H](CO)[C@H](O)[C@H](O[C@]5(C(=O)[O-])C[C@H](O)[C@@H](NC(C)=O)[C@H]([C@H](O)[C@H](O)CO)O5)[C@H]4O)[C@H]3NC(C)=O)[C@H](O[C@]3(C(=O)[O-])C[C@H](O)[C@@H](NC(C)=O)[C@H]([C@H](O)[C@H](O)CO)O3)[C@H]2O)[C@H](O)[C@H]1O)[C@H](O)/C=C/CCCCCCCCCCCCC
- CMP-N-acetyl-beta-neuraminate (MNXM1103953; chebi:57812), C20H29N4O16P, charge -2, SMILES CC(=O)N[C@H]1[C@H]([C@H](O)[C@H](O)CO)O[C@](OP(=O)([O-])OC[C@H]2O[C@@H](N3C=CC(N)=NC3=O)[C@H](O)[C@@H]2O)(C(=O)[O-])C[C@@H]1O
- GM1b (MNXM735781; seedM:cpd21591)

The same reaction in each source database:
- ModelSEED rxn39557: CMP-N-acetylneuraminate + GM1b = CMP + GD1a
